sltn (ZFIN:ZDB-GENE-070117-2367)
Organism: Danio rerio
Type: Gene Ontology causal activity model

Annotated activities:
- ZDB-GENE-070117-2367 acts causally upstream of or within developmental pigmentation [PMID 9007256]